yccA
Escherichia coli K-12 MG1655, RegulonDB 14.5

Location: 1030759-1031418, reverse strand
Promoter sequences: the transcription start is the capital letter

Genes in order:
1. yccA (b0970): modulator of FtsH protease

Transcription units:
- yccA, from promoter yccAp (sigma70), start -25 from yccA, sequence gtaaagatgggtaaaacttctgggtgcccttacgcattatcattatgctgcttaattaatTacatctgtcatagagagtga; activated by CpxR-phosphorylated; ends at a mapped terminator. Weak evidence, PMID 31964733.
